# Gabapentin
KEGG drug group DG01245

## Class
  Neuropsychiatric agent
  DG03199  Antiepileptic agent
  DG02037  GABA mimetic antiepileptic
  DG01574  Calcium channel alpha-2 delta blocker

## Members
  D00332  Gabapentin (JAN/USP/INN)  <JP/US>
  D09539  Gabapentin enacarbil (JAN/USAN/INN)  <JP/US>

## Comment
  ATC code: N02BF01
